Type: protein
Organism: Homo sapiens

Curated causal relations that act on it:
EGR1 (Early growth response protein 1) increases the expression of [this protein] by transcriptional regulation (indirect).
  Evidence (PMID 20515787; Homo sapiens, HeLa cell): Down-regulation of EGR1 resulted in a significant reduction in endogenous [this protein] mRNA expression. These findings identify the basal transcriptional requirements of [this protein] gene expression and show EGR1 is an important regulator of [this protein] expression.

TWIST1 (Twist-related protein 1) increases the expression of [this protein] by transcriptional regulation (indirect).
  Evidence (PMID 20646316; Homo sapiens): Individual genes upregulated by TWIST1 known to promote EMT and/or GBM invasion included SNAI2, MMP2, HGF, [this protein] and FN1.

Regulated entity: FAP
Identifier: Q12884
Protein name: Prolyl endopeptidase FAP